Pathway figure: Peripheral Blood Transcriptome Identifies the Presence and Extent of Disease in Idiopathic Pulmonary Fibrosis
Paper: The Peripheral Blood Transcriptome Identifies the Presence and Extent of Disease in Idiopathic Pulmonary Fibrosis. Ivana V. Yang, et al. PLoS One. 2012;7(6):e37708. PMC3382229, F4
Possible Homo sapiens genes, matched automatically to the figure's text: SYVN1, APOL1, HP, DEFA3, PACSIN1, DEFA4, NUTF2, SFTPD, SLPI, CXCL5, CCL15

Caption: . Solid lines (direct relationship); Dashed lines (indirect relationship); Red filled (up-regulation); and Green filled (down-regulation).
